# Zipeprol (INN)
KEGG drug D07390
Also called: Zo-tab (TN)

Properties:
- Formula: C23H32N2O3
- Exact mass: 384.2413
- Mol weight: 384.51

Efficacy:
- Antitussive

Classification:
- Anatomical Therapeutic Chemical (ATC) classification > R RESPIRATORY SYSTEM > R05 COUGH AND COLD PREPARATIONS > R05D COUGH SUPPRESSANTS, EXCL. COMBINATIONS WITH EXPECTORANTS > R05DB Other cough suppressants > R05DB15 Zipeprol
- Narcotics and psychotropics in Japan [br08308.html] > Psychotropics by Cabinet order Article 3 (78 substances)

Comment:
- ATC code: R05DB15

Cross-references:
- CAS: 34758-83-3
- PubChem: 51091726
- LigandBox: D07390
- NIKKAJI: J17.885C
